strychnine
Type: natural product

Targets:
glycine receptor α1 subunit [GLRA1] (antagonist, selective; human)
glycine receptor α2 subunit [GLRA2] (antagonist, selective; human)
glycine receptor α3 subunit [GLRA3] (antagonist, selective; human)
TAS2R10 [TAS2R10] (agonist; pEC50 4.5; human; PMID 20022913)
TAS2R46 [TAS2R46] (agonist; pEC50 6.4; human; PMID 17595105)
M1 receptor [CHRM1] (allosteric modulator, negative; pKd 4.9; human; PMID 7651370)
M1 receptor [CHRM1] (allosteric modulator, neutral; pKd 4.9-5.0; human; PMID 7651370, 9224827)
M2 receptor [CHRM2] (allosteric modulator, positive; pKd 4.9-5.0; human; PMID 7651370, 9224827, 12815174)
M3 receptor [CHRM3] (allosteric modulator, negative; pKd 4.2-5.7; human; PMID 7651370, 9224827)
M4 receptor [CHRM4] (allosteric modulator, positive; pKd 4.8-5.0; human; PMID 7651370, 9224827)
M5 receptor [CHRM5] (allosteric modulator, negative; pKd 3.6; human; PMID 7651370)
nicotinic acetylcholine receptor α10 subunit [CHRNA10] (antagonist, selective; human; α9α10)
nicotinic acetylcholine receptor α9 subunit [CHRNA9] (antagonist, selective; human; α9α10)
nicotinic acetylcholine receptor α9 subunit [CHRNA9] (antagonist, selective; human; (α9)5)